Multifaceted role of SQSTM1/p62 in disc degeneration: A master regulator of cellular stress responses
The multifaceted role of SQSTM1/p62 in disc degeneration: A master regulator of cellular stress responses. Yang Hou, et al. Biochem Biophys Rep. 2025 Dec;44(NA). PMC12418870, F2

SQSTM1-mediated regulation of autophagy and antioxidant response via the Keap1-Nrf2 pathway
